Pathway figure: Smilax china L. Extract Alleviates Metabolic-Associated Fatty Liver Disease by Regulating Gut Microbiota and Bile Acid Metabolism
Paper: Smilax china L. Extract Alleviates Metabolic-Associated Fatty Liver Disease by Regulating Gut Microbiota and Bile Acid Metabolism. Shiyuan Cheng, et al. Metabolites. 2026 Jan;16(1). PMC12844446, F10
Possible Homo sapiens genes, matched automatically to the figure's text: TG, SOD1, CYP8B1, CYP7B1, CYP7A1, CYP27A1, BAS, FXR1

Caption: SCE alleviates MAFLD by regulating the gut microbiota imbalance and bile acid metabolism disorder and activating the FXR/PPARα pathway
